Pathway: GMP biosynthesis
Organism: Halothermothrix orenii (strain H 168 / OCM 544 / DSM 9562)

Class: Purine metabolism

Sub-pathway: GMP from XMP (L-Gln route)
Step 1 of 1: GMP synthase [glutamine-hydrolyzing], gene guaA (Hore_02020), UniProt B8D0Z5, EC 6.3.5.2
  XMP + L-glutamine + ATP + H2O = GMP + L-glutamate + AMP + diphosphate + 2 H(+) [RHEA:11680]
  Evidence for the pathway: by sequence model
